Phosphatome - Phosphatases of Plasmodium falciparum

Organism: Plasmodium falciparum 3D7
Source: Malaria Parasite Metabolic Pathways (MPMP)

Roles in the map and the genes that fill them:
- PF3D7_0322100: mRNA-capping enzyme subunit beta
- PF3D7_0107200: ccr4 domain-containing protein 3, putative
- PF3D7_0305600
- PF3D7_0319200: ccr4 domain-containing protein 4, putative
- PF3D7_1238600: sphingomyelin phosphodiesterase
- PF3D7_1363500: CCR4 domain-containing protein 2, putative
- PF3D7_1430600
- PF3D7_0705500
- PF3D7_1111600: endonuclease/exonuclease/phosphatase family protein, putative
- PF3D7_1012700: NLI interacting factor-like phosphatase, putative
- PF3D7_1118400: haloacid dehalogenase-like hydrolase, putative
- PF3D7_1355700: NLI interacting factor-like phosphatase, putative
- PF3D7_0303200: lipin, putative
- PF3D7_1363200: bifunctional polynucleotide phosphatase/kinase
- PF3D7_0515900: NLI interacting factor-like phosphatase, putative
- PF3D7_0715000: 4-nitrophenylphosphatase
- PF3D7_0726900: mitochondrial import inner membrane translocase subunit TIM50, putative
- PF3D7_0817400: phosphatase, putative
- PF3D7_1226100: haloacid dehalogenase-like hydrolase, putative
- PF3D7_0208400
- PF3D7_0310300: phosphoglycerate mutase, putative
- PF3D7_0413500: phosphoglucomutase-2
- PF3D7_1120100: phosphoglycerate mutase, putative
- PF3D7_1430300: acid phosphatase, putative
- PF3D7_0314400: serine/threonine protein phosphatase 6, putative
- PF3D7_0802800: serine/threonine protein phosphatase 2B catalytic subunit A
- PF3D7_0912400: alkaline phosphatase, putative
- PF3D7_0918000: glideosome-associated protein 50 secreted acid phosphatase
- PF3D7_0925400: protein phosphatase-beta
- PF3D7_0927700: serine/threonine protein phosphatase 4, putative
- PF3D7_1018200: serine/threonine protein phosphatase 8, putative
- PF3D7_1206000: shewanella-like protein phosphatase 2
- PF3D7_1340600: RNA lariat debranching enzyme, putative
- PF3D7_1403900: serine/threonine protein phosphatase cpped1
- PF3D7_1406700: vacuolar protein sorting-associated protein 29
- PF3D7_1414400: serine/threonine protein phosphatase PP1
- PF3D7_1464600: serine/threonine protein phosphatase uis2, putative
- PF3D7_1469200: shewanella-like protein phosphatase 1, putative
- PF3D7_1423300: serine/threonine protein phosphatase 7
- PF3D7_1466100: protein phosphatase containing kelch-like domains
- PF3D7_1355500: serine/threonine protein phosphatase 5
- PF3D7_0107800: double-strand break repair protein MRE11
- PF3D7_1322000: nucleoside-diphosphatase, putative
- PF3D7_1431800: apyrase
- PF3D7_0625000: sphingomyelin synthase 1, putative
- PF3D7_0805600
- PF3D7_1356400: phosphatase 2A regulatory subunit-related protein, putative
- PF3D7_0410300: protein phosphatase PPM1, putative
- PF3D7_1138500: protein phosphatase 2C protein phosphatase PPM2
- PF3D7_1455000: protein phosphatase PPM3, putative
- PF3D7_1249300: protein phosphatase PPM4, putative
- PF3D7_0810300: protein phosphatase PPM5, putative
- PF3D7_1309200
- PF3D7_0810500: protein phosphatase PPM7, putative
- PF3D7_1135100: protein phosphatase PPM8, putative
- PF3D7_0520100: protein phosphatase PPM9, putative
- PF3D7_1009600
- PF3D7_1208900: protein phosphatase ppm11, putative
- PF3D7_1319700: protein phosphatase PP2A regulatory subunit A, putative
- PF3D7_0610500: peptidyl-tRNA hydrolase PTRHD1, putative
- PF3D7_0309000: dual specificity protein phosphatase
- PF3D7_1113100: protein tyrosine phosphatase
- PF3D7_1127000: protein phosphatase, putative
- PF3D7_1455100: protein tyrosine phosphatase, putative
- PF3D7_1331600: 3-hydroxyacyl-coa dehydratase deh
- PF3D7_1206400: thiosulfate sulfurtransferase, putative
- PF3D7_1305500: mitogen-activated protein kinase phosphatase 1, putative
- PF3D7_0802500
- PF3D7_1354200: phosphoinositide phosphatase sac1

Category: Biochemistry > Post-translational - Single amino acid modification
